N(6)-(ADP-D-ribosyl)-L-lysyl-[protein] (cpd42827) in ModelSEED biochemistry

Formed in:
- NAD + L-lysyl-[protein] <=> H+ + Nicotinamide + N(6)-(ADP-D-ribosyl)-L-lysyl-[protein] (rxn54428)
Consumed in:
- H2O + N(6)-(ADP-D-ribosyl)-L-lysyl-[protein] <=> ADPribose + L-lysyl-[protein] (rxn54434)